heptaprenyl diphosphate synthase component 2
KEGG ortholog K24873
Symbol: hepT
EC: 2.5.1.30

Reactions catalysed:
- trans,trans-Farnesyl diphosphate + 4 Isopentenyl diphosphate <=> all-trans-Heptaprenyl diphosphate + 4 Diphosphate (R09247)

Pathways:
- Terpenoid backbone biosynthesis (map00900)
- Biosynthesis of secondary metabolites (map01110)

Functional classification:
- KEGG Orthology (KO) > Brite Hierarchies > Protein families: metabolism > Prenyltransferases
- Enzymes > 2. Transferases > 2.5  Transferring alkyl or aryl groups, other than methyl groups > 2.5.1  Transferring alkyl or aryl groups, other than methyl groups (only sub-subclass identified to date) > 2.5.1.30  heptaprenyl diphosphate synthase
- Prenyltransferases > Terpene biosynthesis > Prenyl diphosphate synthase

Genes in model organisms:
- Bacillus subtilis subsp. subtilis 168: hepT

Cross-references:
- COG: COG0142
- GO: 0036422

References:
- Leatherbarrow AJ et al. The gerC locus of Bacillus subtilis, required for menaquinone biosynthesis, is concerned only indirectly with spore germination. Microbiology 144 ( Pt 8):2125-30 (1998) PMID:9720033
